Organism: Chloroflexia
Source: RegPrecise 3
Regulator type: Transcription factor
Regulation mode: repressor
Genomes: Roseiflexus sp. RS-1 (6 genes); Roseiflexus castenholzii DSM 13941 (6 genes)
Most common sites: AAAATGGTAGTTGCTATCATTGA, TAAGTGATAGCATATATCACACT, CAAATGATAGACGAGATCATTTG, GAACTGATATGATCTATCATTTG, ACAATGATATTTACTATCATTTA, TCGTTGAAAGTAACTATCATCTG

Regulated gene orthologs, most conserved first:
- Rcas_3893 (hypothetical protein): 2 of 2 genomes (RoseRS_0845, Rcas_3893)
- fmdB (putative regulatory protein, FmdB family): 2 of 2 genomes (RoseRS_3107, Rcas_2948)
- yciC2 (Putative metal chaperone, involved in Zn homeostasis, GTPase of COG0523 family): 2 of 2 genomes (RoseRS_3108, Rcas_2949)
- Rcas_3900 (Zinc finger domain, similar to cold shock proteins): 2 of 2 genomes (RoseRS_0598, Rcas_3900)
- yciC (Putative metal chaperone, involved in Zn homeostasis, GTPase of COG0523 family): 2 of 2 genomes (RoseRS_3105, Rcas_2945)
- COG0701 (predicted permease): 2 of 2 genomes (RoseRS_0592, Rcas_3894)

Regulog: Zur2 - Chloroflexia
Biological process: Zinc homeostasis
Effector: Zinc ion, (Zn2+)
Regulator family: FUR
